Reaction: 1-4,7,10,13,16,19-Docosahexaenoyl-sn-glycerol-3-phosphate + (5Z,8Z,11Z,14Z,17Z)-eicosapentaenoyl-CoA = 1-4,7,10,13,16,19-docosahexaenoyl-2-5,8,11,14,17-eicosapentaenoyl-sn-glycerol-3-phosphate + CoA
Not balanced or not checked.

The same reaction in each source database:
- BiGG: Coenzyme A + 1-4,7,10,13,16,19-docosahexaenoyl-2-5,8,11,14,17-eicosapentaenoyl-sn-glycerol-3-phosphate = Timnodonyl coenzyme A + 1-4,7,10,13,16,19-Docosahexaenoyl-sn-glycerol-3-phosphate

Names: 1-4,7,10,13,16,19-Docosahexaenoyl-sn-glycerol-3-phosphate O-acyltransferase (C20:5(5Z,8Z,11Z,14Z,17Z)) (CoA Substrate)

Source identifiers: BiGG AGPATCOA_DHA_EPA_c
MetaNetX MNXR154458
